Relations of Homo sapiens FTH1P4 in Comparative Toxicogenomics Database, through Pathway Commons

FTH1P4 is affected by bisphenol A [PMID 27685785].